# Factor XIII deficiency
KEGG disease H00945
Category: Hematologic disease

Factor XIII deficiency is a rare autosomal recessive disorder characterized by defective cross-linking of fibrin and poor resistance to fibrinolysis. The severity of the bleeding tendency varies from benign symptoms like excessive bruising to life threatening bleeding emergencies such as intracranial hemorrhages. In plasma, FXIII circulates as a pro-transglutaminase composed of two catalytic A subunits and two non-catalytic B subunits. Symptoms that are almost pathognomonic for A subunit deficiency are umbilical bleeding in the neonatal period and repeated fetal wastage in pregnant females.

## Genes
F13A1 (coagulation factor XIII A chain)
F13B (coagulation factor XIII B chain)

## Pathways
Complement and coagulation cascades (hsa04610)

## Networks
Coagulation cascade (nt06514)

## Classification
Human diseases in ICD-11 classification > 03 Diseases of the blood or blood-forming organs > Coagulation defects, purpura or other haemorrhagic or related conditions > Coagulation defects > Congenital or constitutional haemorrhagic condition > 3B14  Other inherited coagulation factor deficiency with bleeding tendency
Pathway-based classification of diseases > Immune system > nt06514  Coagulation cascade

## Cross-references
ICD-11: 3B14.Z
MeSH: D005177
OMIM: 613225 613235

## References
Hsieh L and Nugent D. Factor XIII deficiency. Haemophilia 14:1190-200 (2008) doi:10.1111/j.1365-2516.2008.01857.x
Mikkola H et al. Molecular mechanism of a mild phenotype in coagulation factor XIII (FXIII) deficiency: a splicing mutation permitting partial correct splicing of FXIII A-subunit mRNA. Blood 89:1279-87 (1997) PMID:9028951
